Organism: Homo sapiens
Source: DIANA-TarBase

Experimentally supported targets (7):
- POU2F1 (POU class 2 homeobox 1)
- L1CAM (L1 cell adhesion molecule)
- RAB18 (RAB18, member RAS oncogene family)
- INTS3 (integrator complex subunit 3)
- ALDH6A1 (aldehyde dehydrogenase 6 family member A1)
- GPI (glucose-6-phosphate isomerase)
- CCNF (cyclin F)

microRNA: hsa-miR-219b-5p
